Glycine, serine and threonine metabolism in Saccharomyces cerevisiae S288C
Subsystem of Smallbone2013 - Yeast metabolic model with modular rate law, merged with Pritchard 2002 (BioModels BIOMD0000000473), a genome-scale metabolic model of Saccharomyces cerevisiae S288C. It holds 10 reactions.
The model assigns no subsystems; reactions are grouped by the KEGG pathway of their KEGG reaction, so a group may be only a fragment of its pathway.

- ATP + L-aspartate ⇌ 4-phospho-L-aspartate + ADP in the cell. aspartate kinase, no gene assigned.
- 4-phospho-L-aspartate + NADPH ⇌ L-aspartate 4-semialdehyde + NADP(+) + phosphate in the cell. aspartate-semialdehyde dehydrogenase, no gene assigned.
- L-aspartate 4-semialdehyde + NADPH ⇌ L-homoserine + NADP(+) in the cell. homoserine dehydrogenase (NADP), no gene assigned.
- ATP + L-homoserine ⇌ ADP + O-phospho-L-homoserine in the cell. homoserine kinase, no gene assigned.
- O-phospho-L-homoserine ⇌ L-threonine + phosphate in the cell. threonine synthase, no gene assigned.
- L-threonine ⇌ acetaldehyde + L-glycine in the cell. threonine aldolase, no gene assigned.
- 5,10-methylenetetrahydrofolate + L-glycine ⇌ L-serine + THF in the cell. glycine hydroxymethyltransferase, no gene assigned.
- L-homocysteine + L-serine ⇌ L-cystathionine in the cell. cystathionine beta-synthase, no gene assigned.
- CDP-diacylglycerol + L-serine ⇌ CMP + phosphatidyl-L-serine in the cell. phosphatidylserine synthase, no gene assigned.
- 3-phosphoglycerate ⇌ 2-phospho-D-glyceric acid in the cell. phosphoglycerate mutase, no gene assigned.